Mta2 (MGI:MGI:1346340)
Organism: Mus musculus
Type: Gene Ontology causal activity model

Annotated activities:
- Mta2 has histone deacetylase activity [PMID 10444591]
- Mta2 acts causally upstream of or within genomic imprinting [PMID 20720167]
- Mta2 acts causally upstream of or within positive regulation of transcription by RNA polymerase II [PMID 11749719]
- Mta2 acts causally upstream of or within chromosome organization [PMID 10444591]
- Mta2 acts causally upstream of or within chromatin remodeling [PMID 14645126]
- Mta2 acts causally upstream of or within negative regulation of transcription by RNA polymerase II [PMID 11749719]
- Mta2 has protein binding; input Rbbp4 [PMID 14645126]
- Mta2 has protein binding; input Mta1 [PMID 11836251]
- Mta2 has protein binding; input Hdac2 [PMID 11836251]
- Mta2 has protein binding; input Zfpm1 [PMID 19654328]
- Mta2 has protein binding; input Rbbp7 [PMID 14645126]
- Mta2 has protein binding; input Mbd3 [PMID 16462733]
- Mta2 has protein binding; input Mta2 [PMID 11836251]
- Mta2 has protein binding; input Sall1 [PMID 11836251]
- Mta2 has protein binding; input Hdac1 [PMID 14645126]
Other statements:
- Mta2 (located in nucleus (part of 4-8 cell stage embryo; part of early embryonic cell (metazoa))) [PMID 20720167]
- Mta2 (located in nucleus (part of early embryonic cell (metazoa); part of 1-cell stage embryo)) [PMID 20720167]
- Mta2 (located in nucleus (part of early embryonic cell (metazoa); part of 2-cell stage embryo)) [PMID 20720167]
- Mta2 (located in nucleus (part of embryo; part of early embryonic cell (metazoa))) [PMID 20720167]
- Mta2 (located in nucleus) [PMID 11749719]
- Mta2 (part of NuRD complex) [PMID 14645126]
- Mta2 (part of histone deacetylase complex) [PMID 10444591]